mono-n-hexyl phthalate
Mus musculus, Comparative Toxicogenomics Database, MeSH C049841

Interactions in context:
- mono-n-hexyl phthalate inhibits the reaction [Vitamin A results in increased expression of HOXA1 mRNA] (PMID 27532513)
